enabled by YLR152C Scer
Organism: Saccharomyces cerevisiae S288C
Type: Gene Ontology causal activity model
Gene products: YLR152C

Activities:
1. activity of YLR152C [no data found: GO_REF:0000015]
   occurs in: cellular_component [GO_REF:0000015]
   part of: biological_process [GO_REF:0000015]